rhodamine 6G
Homo sapiens, Comparative Toxicogenomics Database, MeSH C026188

Rhodamine 6G results in decreased activity of protein:
- ACHE (PMID 33844597)
